Organism: Herpetosiphon aurantiacus ATCC 23779
Source: RegPrecise 3
Regulator type: RNA regulatory element
Size: 1 genes in 1 operons
Method: comparative genomics reconstruction; positions are relative to the first gene's start codon

Regulated operons:
- trpS. Element: AAACAACGTTGACGC... at -291 (score 107.2). Genes: trpS (Haur_0220): Tryptophanyl-tRNA synthetase (EC 6.1.1.2).

Regulon: T-box(Trp) regulon
Biological process: Amino acid metabolism
Effector: Trp-tRNA
Regulator family: RF00230
Regulog: T-box(Trp) - Chloroflexia
